Ortholog: hemolysin BL binding component
KEGG ortholog K11035
Symbol: hblAB

Pathways:
  Quorum sensing (map02024)

Functional classification:
  KEGG Orthology (KO) > Brite Hierarchies > Protein families: signaling and cellular processes > Bacterial toxins
  Bacterial toxins > Type II toxins: Membrane damaging toxins > Pore-forming toxins, Other

References:
  Fagerlund A et al. Bacillus cereus Nhe is a pore-forming toxin with structural and functional properties similar to the ClyA (HlyE, SheA) family of haemolysins, able to induce osmotic lysis in epithelia. Microbiology 154:693-704 (2008) doi:10.1099/mic.0.2007/014134-0
  Fagerlund A et al. Bacillus cereus cytotoxins Hbl, Nhe and CytK are secreted via the Sec translocation pathway. BMC Microbiol 10:304 (2010) doi:10.1186/1471-2180-10-304
